Theranostic Interpolation of Genomic Instability in Breast Cancer
Theranostic Interpolation of Genomic Instability in Breast Cancer. Rabia Rasool, et al. Int J Mol Sci. 2022 Feb;23(3):1861. PMC8836911, F1

Schematic representation of genomic instability in breast cancer. In humans, inherited mutations in ATM, P53, CHK1, CHK2, and BRCA1/BRCA2 genes, which are DNA damage checkpoints, are associated with predisposition to malignancy. Primarily, the exact etiology of breast cancer is not clear, but various estimated factors, including heritable, endogenous, and exogenous, may cause DNA damage. Initiation of checkpoint response requires ATM or ATR kinase, depending upon the type of DNA damage. In response to DNA damage, ATM or ATR phosphorylate different substrates such as BRCA1, P53, CHK1, and CHK2. The caretaker tumor-suppressor genes BRCA1 and BRCA2 maintain the integrity of the genome by fixing errors mainly related to DNA double-strand breaks and replication forks. Breast cancer cells cannot repair the DNA strand breaks due to mutations in BRCA1 or BRCA2, which may result in accumulation of mutations that are responsible for triggering proliferation and metastasis. On the other hand, in response to DNA damage, BRCA1-mutated cells have a defective checkpoint function in the G1/S phase of the cell cycle, as BRCA1 also plays an important role in mediating cell cycle arrest. In DNA damage response, BRCA1 acting as a scaffold protein facilitates p53 phosphorylation by ATM, which leads to p53-induced p21 induction and mediates G1/S arrest. Primarily, this will result in defective DNA repair and chromosome instability, which further leads to acquiring genomic instability and malignant features. In breast cancer cells, germline or somatic mutation, copy number aberration, and epigenetic control alteration have been shown to affect several genes that are responsible for maintaining genomic stability in normal conditions. Loss of key DNA damage repair genes including BRCA1, BRCA2, RAD52, PALB2, BR1P; and genome caretaker genes such as ATM, CHEK2, and TP53 are highly associated with increased risk of breast cancer development. PI3-K/Akt, the extracellular signaling pathway, is crucial for the control of cell growth and is normally regulated by several extracellular signaling proteins, including insulin and insulin-like growth factors. In cancer cells, this pathway is abnormally activated by mutation in PTEN, and cancer cells can grow in the absence of such a signal, so this abnormal activation of Akt is central to the dysregulated growth process. The most common mutation of the tumor-suppressor gene in breast cancer is the loss of PTEN phosphatase, the normal function of which is to limit Akt activation by dephosphorylating PI3K. The tumor suppressor PTEN is an important modulator of chk1 function. Akt activation in response to PTEN loss phosphorylates CHK1 and leads to its monoubiquitination and sequestration from the nucleus. Outside the nucleus, phosphorylated CHK1 is unable to respond to its activating substrate, AKT/ATM, and there will be no phosphorylation of its substrate, including CDC25. CDC25A is the major substrate of chk1, which is overexpressed in breast cancer cells. In breast cancer, CDC25A overexpression leads to activation of the cyclin E/cdk complex, and has shown to play a very vital role in the unscheduled firing of origins of replication and induction of chromosome instability. So, reduced PTEN leads to increased Akt activation and increased cytoplasmic chk1 phosphorylation, thereby inhibiting its checkpoint function. A reduced amount of chk1 function is predisposed to genomic instability, and contributes to the development of breast cancer. In addition, Akt activation inhibits cyclin/CDK complex inhibitors, including p21, p27, and CDC25, which stimulate cell cycle arrest in response to activation of checkpoints. Moreover, activation of Akt phosphorylates and activating MDM2 stimulate the destruction of p53. In p53-deficient cells, the blockage of cdk2/cyclin E by p21 is not functional, thus hyperamplification of the centrosome may occur, which is the prerequisite for mitotic catastrophe.

Candidate Homo sapiens genes, from OCR of the figure and alias matching: PTEN, GRB2, MTOR, CDK4, CDK1, CDK6, CDK2, ATR, ATM, BRCA1, BRCA2, RAD51
Candidate Mus musculus genes, from OCR of the figure and alias matching: Pten, Grb2, ras, Mtor, Cdk4, Cdk1, Cdk6, Cdk2, Atr, Atm, Brca1, Brca2, Rad51
